Organism: Saccharomyces cerevisiae
Category: Metabolic

Summary
The biosynthesis of steroids begins with acetyl coa being turned into acetoacetyl through a acetoacetyl CoA thiolase. Acetoacetyl -CoA reacts with an acetyl-CoA and water through a 3-hydroxy 3-methylglutaryl coenzyme A synthase resulting in the release of coenzyme A, hydrogen ion and (S)-3-hydroxy-3-methylglutaryl-CoA. The latter compound reacts with NADPH and a hydrogen ion through a 3-hydroxy-3-methylglutaryl-coenzyme A resulting in the release of coenzyme A , NADP and mevalonate. Mevalonate is then phosphorylated through an ATP driven kinase mevalonate kinase resulting in the release of ADP, hydrogen ion and mevalonate 5-phosphate. The latter compound is phosphorylated through an ATP driven kinase, phosphomevalonate kinase resulting in the release of ADP and mevalonate diphosphate. This latter compound then reacts with an ATP driven mevalonate diphosphate decarboxylase resulting in the release of ADP, carbon dioxide, a phosphate and a isopentenyl diphosphate. The latter compound can be isomerized into dimethylallyl diphosphate or reacth with a dimethylallyl diphosphate to produce geranyl diphosphate. Geranyl diphosphate reacts with a isopentenyl through a farnesyl diphosphate synthase resulting in the release of diphosphate and farnesyl diphosphate. Farnesyl diphosphate has three different fates: 1.-Producing hexaprenyl diphosphate in the mitocondrial inner membrane by reacting with 3 isopentenyl diphosphate 2.-Producing geranylgeranyl diphosphate in the cytoplasm by reacting with one isopentenyl diphosphate 3.-Producing a dolichol precursor in the ER by reacting with 13 isopentenyl diphosphates.

Compounds and other labels in the diagram
(R)-5-Diphosphomevalonic acid; 3-Hydroxy-3-methylglutaryl-CoA; Acetoacetyl-CoA; Acetyl-CoA; Adenosine diphosphate; Adenosine triphosphate; All-trans-hexaprenyl diphosphate; Carbon dioxide; Coenzyme A;  di-trans, poly-cis-polyprenyl diphosphate (C80); Dimethylallylpyrophosphate; Farnesyl pyrophosphate; Fatty acid; Geranyl-PP; Geranylgeranyl-PP; Isopentenyl pyrophosphate; Magnesium; Mevalonic acid; Mevalonic acid-5P; NADP; NADPH; Phosphate; Pyrophosphate; Pyruvate; Water

Pathway: Terpenoid Backbone Biosynthesis 1540198538 (PW122261)